Adenosylcobalamin biosynthesis in Salmonella newport (strain SL254)

Class: Cofactor biosynthesis

Member: Cobalt transport protein CbiN, gene cbiN (SNSL254_A2198), UniProt B4SWZ0
  Location: Cell inner membrane; Multi-pass membrane protein
  Function: Part of the energy-coupling factor (ECF) transporter complex CbiMNOQ involved in cobalt import.
  Evidence for the pathway: by sequence model

Sub-pathway: precorrin-2 from uroporphyrinogen III
Step 1 of 1: Siroheme synthase, gene cysG (SNSL254_A3749), UniProt B4SVI1, EC 2.1.1.107, 1.3.1.76, 4.99.1.4
  uroporphyrinogen III + 2 S-adenosyl-L-methionine = precorrin-2 + 2 S-adenosyl-L-homocysteine + H(+) [RHEA:32459]
  precorrin-2 + NAD(+) = sirohydrochlorin + NADH + 2 H(+) [RHEA:15613]
  siroheme + 2 H(+) = sirohydrochlorin + Fe(2+) [RHEA:24360]
  Evidence for the pathway: by sequence model

Sub-pathway: sirohydrochlorin from precorrin-2
Step 1 of 1: Siroheme synthase, gene cysG (SNSL254_A3749), UniProt B4SVI1, EC 2.1.1.107, 1.3.1.76, 4.99.1.4
  uroporphyrinogen III + 2 S-adenosyl-L-methionine = precorrin-2 + 2 S-adenosyl-L-homocysteine + H(+) [RHEA:32459]
  precorrin-2 + NAD(+) = sirohydrochlorin + NADH + 2 H(+) [RHEA:15613]
  siroheme + 2 H(+) = sirohydrochlorin + Fe(2+) [RHEA:24360]
  Evidence for the pathway: by sequence model

Sub-pathway: cob(II)yrinate a,c-diamide from sirohydrochlorin (anaerobic route)
Step 6 of 10: Cobalt-precorrin-5B C(1)-methyltransferase, gene cbiD (SNSL254_A2208), UniProt B4SX00, EC 2.1.1.195
  Co-precorrin-5B + S-adenosyl-L-methionine = Co-precorrin-6A + S-adenosyl-L-homocysteine [RHEA:26285]
  Evidence for the pathway: by sequence model

Sub-pathway: adenosylcobalamin from cob(II)yrinate a,c-diamide
Step 7 of 7: Adenosylcobinamide-GDP ribazoletransferase, gene cobS (SNSL254_A2193), UniProt B4SWC6, EC 2.7.8.26
  alpha-ribazole + adenosylcob(III)inamide-GDP = adenosylcob(III)alamin + GMP + H(+) [RHEA:16049]
  alpha-ribazole 5'-phosphate + adenosylcob(III)inamide-GDP = adenosylcob(III)alamin 5'-phosphate + GMP + H(+) [RHEA:23560]
  Cofactors: Mg(2+)
  Location: Cell inner membrane; Multi-pass membrane protein
  Function: Joins adenosylcobinamide-GDP and alpha-ribazole to generate adenosylcobalamin (Ado-cobalamin). Also synthesizes adenosylcobalamin 5'-phosphate from adenosylcobinamide-GDP and alpha-ribazole 5'-phosphate.
  Evidence for the pathway: by sequence model
